Reaction: diphosphate (MNXM11) + AMP (MNXM728294) + a D-tryptophanyl-[tRNATrp] (MNXM743856) = D-tryptophan (MNXM1373) + ATP (MNXM3) + a tRNATrp (MNXM90755)
Not balanced or not checked.
Compounds:
- diphosphate (MNXM11; chebi:33019), HO7P2, charge -3, SMILES [H]OP(=O)([O-])OP(=O)([O-])[O-]
- AMP (MNXM728294; chebi:456215), C10H12N5O7P, charge -2, SMILES NC1=NC=NC2=C1N=CN2[C@@H]1O[C@H](COP(=O)([O-])[O-])[C@@H](O)[C@H]1O
- a D-tryptophanyl-[tRNATrp] (MNXM743856; metacycM:D-Tryptophanyl-tRNA-Trp), C39H45N13O22P3*, charge -2, SMILES [*]OP(=O)([O-])OC[C@H]1O[C@@H](N2C=CC(N)=NC2=O)[C@H](O)[C@@H]1OP(=O)([O-])OC[C@H]1O[C@@H](N2C=CC(N)=NC2=O)[C@H](O)[C@@H]1OP(=O)([O-])OC[C@H]1O[C@@H](N2C=NC3=C(N)N=CN=C32)[C@H](OC(=O)[C@H]([NH3+])CC2=CNC3=C2C=CC=C3)[C@@H]1O
- D-tryptophan (MNXM1373; chebi:57719), C11H12N2O2, charge 0, SMILES [NH3+][C@H](CC1=CNC2=C1C=CC=C2)C(=O)[O-]
- ATP (MNXM3; chebi:30616), C10H12N5O13P3, charge -4, SMILES NC1=NC=NC2=C1N=CN2[C@@H]1O[C@H](COP(=O)([O-])OP(=O)([O-])OP(=O)([O-])[O-])[C@@H](O)[C@H]1O
- a tRNATrp (MNXM90755; metacycM:TRP-tRNAs), C28H34N11O21P3*, charge -3, SMILES [*]OP(=O)([O-])OC[C@H]1O[C@@H](N2C=CC(N)=NC2=O)[C@H](O)[C@@H]1OP(=O)([O-])OC[C@H]1O[C@@H](N2C=CC(N)=NC2=O)[C@H](O)[C@@H]1OP(=O)([O-])OC[C@H]1O[C@@H](N2C=NC3=C(N)N=CN=C32)[C@H](O)[C@@H]1O

The same reaction in each source database:
- MetaCyc: a tRNATrp + D-tryptophan + ATP => a D-tryptophanyl-[tRNATrp] + diphosphate + AMP

Names: tryptophan--tRNA ligase
EC numbers: 6.1.1.2 (tryptophan--tRNA ligase)
Source identifiers: MetaCyc RXN-23933
MetaNetX MNXR200401
